Measured equilibrium constants and enthalpies of enzyme-catalysed reactions
L-leucine(aq) + NAD(aq) + H2O(l) = 4-methyl-2-oxopentanoate(aq) + NADH(aq) + ammonia(aq)
  Sanwal B.D.; Zink M.W.; Arch. Biochem. Biophys.; 94 430 (1961). Method: spectrophotometry. Buffer: glycine (0.1 mol dm-3) + NaOH.
  - K' 0.0111, T 298.15 K, pH 11.1, rating B

Thermodynamics of the reactions of leucine dehydrogenase (EC 1.4.1.9), NIST TECRDB.